EC 1.14.14.102: N-methylcoclaurine 3'-monooxygenase

Reaction catalysed:
- (S)-N-methylcoclaurine + reduced [NADPH--hemoprotein reductase] + O2 = (S)-3'-hydroxy-N-methylcoclaurine + oxidized [NADPH--hemoprotein reductase] + H2O + H(+)
Other names: (S)-N-methylcoclaurine 3'-hydroxylase; CYP80B1; N-methylcoclaurine 3'-hydroxylase
Comments:
- A cytochrome P450 (heme-thiolate) protein involved in benzylisoquinoline alkaloid synthesis in higher plants.
- Formerly EC 1.14.13.71.
Class: Oxidoreductases (EC 1.-.-.-) > Acting on paired donors, with incorporation or reduction of molecular oxygen. The oxygen incorporated need not be derived from O2 (EC 1.14.-.-) > With reduced flavin or flavoprotein as one donor, and incorporation of one atom of oxygen (EC 1.14.14.-)
Rhea reactions: (S)-N-methylcoclaurine + reduced [NADPH--hemoprotein reductase] + O2 = (S)-3'-hydroxy-N-methylcoclaurine + oxidized [NADPH--hemoprotein reductase] + H2O + H(+) (RHEA:16649)
Cofactors recorded on its proteins: heme (4)
Pathways recorded on its proteins:
- Alkaloid biosynthesis; (S)-reticuline biosynthesis; (S)-reticuline from (S)-norcoclaurine (4)

Swiss-Prot proteins (4 in 3 organisms):
- Coptis japonica (Japanese goldthread): CYP80B2 (Q9FXW4)
- Eschscholzia californica (California poppy): CYP80B1 (O64899), CYP80B2 (O64900)
- Papaver somniferum (Opium poppy): CYP80B3 (Q9SP06)
